Probable tRNA sulfurtransferase (gene THII, UniProt Q1JMD8, HMDBP12330); also called Sulfur carrier protein ThiS sulfurtransferase, Thiamine biosynthesis protein ThiI, tRNA 4-thiouridine synthase

Organism: Streptococcus pyogenes MGAS9429
EC: 2.8.1.4
Specific function: Catalyzes the ATP-dependent transfer of a sulfur to tRNA to produce 4-thiouridine in position 8 of tRNAs, which functions as a near-UV photosensor. Also catalyzes the transfer of sulfur to the sulfur carrier protein ThiS, forming ThiS-thiocarboxylate. This is a step in the synthesis of thiazole, in the thiamine biosynthesis pathway. The sulfur is donated as persulfide by IscS.
Domains: ThiI (PF02568), THUMP (PF02926)

Associated metabolites
4-Thiouridine

Pathways
Biosynthesis of cofactors (map01240); Sulfur relay system (map04122); thiamine diphosphate biosynthesis; Thiamine metabolism (map00730)

Gene Ontology
Biological process: tRNA thio-modification; thiamine diphosphate biosynthetic process; thiamine biosynthetic process
Cellular component: cytoplasm
Molecular function: ATP binding; tRNA binding; tRNA adenylyltransferase activity; sulfurtransferase activity

References
PMID 16636287